spermine monoaldehyde(+3) (Homo sapiens): relations recorded in Recon X
Pathway Commons derived these pairs by rule from the database's reactions. Any PMIDs belong to those reactions, and may not test the pair.

spermine monoaldehyde(+3) is produced from Spermic acid 1 [PMID 7040832, 10047787]; spermine(4+) [PMID 7040832, 10047787].
spermine monoaldehyde(+3) is used to produce Spermic acid 1 [PMID 7040832, 10047787]; ammonium [PMID 7040832, 10047787]; hydrogen peroxide [PMID 7040832, 10047787].